MNXR121461: reaction in the MetaNetX namespace

Reaction: an (E)-omega-(methylsulfanyl)alkanal oxime + a reduced flavin + O2 = an oxidized flavin + a 1-(methylsulfanyl)-n-aci-nitroalkane + H2O
Not balanced or not checked.
Compounds:
- an (E)-omega-(methylsulfanyl)alkanal oxime (MNXM163307; metacycM:CPD-19472), C4H9NOS*, charge 0, SMILES CS[*]CC/C=N/O
- a reduced flavin (MNXM728238; chebi:62787), C12H11N4O2*, charge 0, SMILES [*]N1C2=CC(C)=C(C)C=C2NC2=C1NC(=O)NC2=O
- O2 (MNXM735438; chebi:15379), O2, charge 0, SMILES O=O
- an oxidized flavin (MNXM729100; chebi:60531), C12H8N4O2*, charge -1, SMILES [*]N1C2=CC(C)=C(C)C=C2N=C2C(=O)[N-]C(=O)N=C21
- a 1-(methylsulfanyl)-n-aci-nitroalkane (MNXM730918; metacycM:CPD-19473), C4H9NO2S*, charge 0, SMILES CS[*]CC/C=[N+](\[O-])O
- H2O (WATER; mnx:WATER), H2O, charge 0, SMILES [H]O[H]

The same reaction in each source database:
- MetaCyc RXN-18169: an (E)-omega-(methylsulfanyl)alkanal oxime + dioxygen + a reduced [NADPH-hemoprotein reductase] => a 1-(methylsulfanyl)-n-aci-nitroalkane + H2O + an oxidized [NADPH-hemoprotein reductase]
